LIG3: pathway-derived functional interactions
Reactome functional interaction network. Organism: Homo sapiens.

LIG3 acts on [catalysis] AQR, CCNH, CDK7, CUL4A, CUL4B, DDB1, ERCC2, ERCC3, ERCC6, ERCC8, GTF2H1, GTF2H2, GTF2H3, GTF2H4, GTF2H5, ISY1, MNAT1, PCNA, POLD1, POLD2, POLD3, POLD4, POLK, POLR2A, POLR2B, POLR2C, POLR2D, POLR2E, POLR2F, POLR2G, POLR2H, POLR2I, POLR2J, POLR2K, POLR2L, PPIE, PRPF19, RBX1, RFC1, RFC2, RFC3, RFC4, RFC5, RPA1, RPA2, RPA3, RPS27A, TCEA1, UBA52, UBB, UBC, USP7, UVSSA, XAB2, ZNF830.
LIG3 is functionally linked, without direction, to [same complex, shared input] MRE11, NBN, NEIL1, PNKP, POLB, RAD50, RBBP8.
LIG3 is functionally linked, without direction, to [same complex] XRCC1.